A compound

## Properties
Formula: C13H18N2O
Exact mass: 218.1419
Mol weight: 218.29

## Classification
Phytochemical compounds > Alkaloids > Alkaloids derived from tryptophan and anthranilic acid > Indole alkaloids

Name of this compound: N,N-Dimethyl-5-methoxytryptamine
KEGG compound C08309
Also called: O-Methylbufotenine; Methoxybufotenin; 5-Methoxy-N,N-dimethyltryptamine; 3-[2-(N,N-Dimethylamino)ethyl]-5-methoxy-indole

## Cross-references
CAS: 1019-45-0
PubChem: 10507
ChEBI: 2086
KNApSAcK: C00001420
PDB-CCD: YFW[PDBj]
J-GLOBAL: J21.248B
